Ligand: ProstaglandinD2 (made or released through AKR1C3)
Organism: Homo sapiens

Receptors in cell-cell communication lists:
1. PTGDR (Prostaglandin D2 receptor): listed by CellPhoneDB v5; Signaling by Prostaglandin; ligand-receptor
2. PTGDR2 (Prostaglandin D2 receptor 2): listed by CellPhoneDB v5; Signaling by Prostaglandin; ligand-receptor
3. PTGFR (Prostaglandin F2-alpha receptor): listed by CellPhoneDB v5; Signaling by Prostaglandin; ligand-receptor